L-methionine biosynthesis via salvage pathway in Anopheles gambiae (African malaria mosquito)

Class: Amino-acid biosynthesis

Sub-pathway: S-methyl-5-thio-alpha-D-ribose 1-phosphate from S-methyl-5'-thioadenosine (phosphorylase route)
Step 1 of 1: S-methyl-5'-thioadenosine phosphorylase, gene AGAP005129, UniProt Q7Q9N9, EC 2.4.2.28
  S-methyl-5'-thioadenosine + phosphate => 5-(methylsulfanyl)-alpha-D-ribose 1-phosphate + adenine [RHEA:11852]
  Location: Cytoplasm. Nucleus
  Evidence for the pathway: by sequence model

Sub-pathway: L-methionine from S-methyl-5-thio-alpha-D-ribose 1-phosphate
Step 1 of 6: Methylthioribose-1-phosphate isomerase, gene AGAP001589, UniProt Q7PKS9, EC 5.3.1.23
  5-(methylsulfanyl)-alpha-D-ribose 1-phosphate = 5-(methylsulfanyl)-D-ribulose 1-phosphate [RHEA:19989]
  Location: Cytoplasm. Nucleus
  Evidence for the pathway: by sequence model
Step 2 of 6: Probable methylthioribulose-1-phosphate dehydratase, gene AGAP000470, UniProt Q7PS09, EC 4.2.1.109
  5-(methylsulfanyl)-D-ribulose 1-phosphate = 5-methylsulfanyl-2,3-dioxopentyl phosphate + H2O [RHEA:15549]
  Cofactors: Zn(2+)
  Location: Cytoplasm
  Evidence for the pathway: by sequence model
Step 3 of 6: Enolase-phosphatase E1, gene AGAP003331, UniProt Q7Q9C0, EC 3.1.3.77
  5-methylsulfanyl-2,3-dioxopentyl phosphate + H2O = 1,2-dihydroxy-5-(methylsulfanyl)pent-1-en-3-one + phosphate [RHEA:21700]
  Cofactors: Mg(2+)
  Location: Cytoplasm. Nucleus
  Function: Bifunctional enzyme that catalyzes the enolization of 2,3-diketo-5-methylthiopentyl-1-phosphate (DK-MTP-1-P) into the intermediate 2-hydroxy-3-keto-5-methylthiopentenyl-1-phosphate (HK-MTPenyl-1-P), which is then dephosphorylated to form the acireductone 1,2-dihydroxy-3-keto-5-methylthiopentene (DHK-MTPene).
  Evidence for the pathway: by sequence model
Step 4 of 6: Enolase-phosphatase E1, gene AGAP003331, UniProt Q7Q9C0, EC 3.1.3.77
  5-methylsulfanyl-2,3-dioxopentyl phosphate + H2O = 1,2-dihydroxy-5-(methylsulfanyl)pent-1-en-3-one + phosphate [RHEA:21700]
  Cofactors: Mg(2+)
  Location: Cytoplasm. Nucleus
  Function: Bifunctional enzyme that catalyzes the enolization of 2,3-diketo-5-methylthiopentyl-1-phosphate (DK-MTP-1-P) into the intermediate 2-hydroxy-3-keto-5-methylthiopentenyl-1-phosphate (HK-MTPenyl-1-P), which is then dephosphorylated to form the acireductone 1,2-dihydroxy-3-keto-5-methylthiopentene (DHK-MTPene).
  Evidence for the pathway: by sequence model
